iNJ661: Pyruvate Metabolism
Organism: Mycobacterium tuberculosis H37Rv
17 reactions and 15 genes.

1. Indole 3 pyruvate decarboxylase, EC 4.1.1.74, 4.1.1.43
   H+ + Indolepyruvate <-> CO2 + Indole 3 acetaldehyde  (cytosol)
   Genes: pdc [Rv0853c]

2. L-Lactate dehydrogenase (menaquinone), EC 1.1.2.3
   L-Lactate + Menaquinone 8 -> Menaquinol 8 + Pyruvate  (cytosol)
   Genes: lldD2 [Rv1872c]

3. Pyruvate formate lyase, EC 2.3.1.54
   CoA + Pyruvate -> Acetyl-CoA + Formate  (cytosol)

4. Phosphotransacetylase, EC 2.3.1.8
   Acetyl-CoA + Phosphate <-> Acetyl phosphate + CoA  (cytosol)
   Genes: pta [Rv0408]

5. Acetate kinase, EC 2.7.2.15, 2.7.2.1
   Acetate + ATP <-> Acetyl phosphate + ADP  (cytosol)
   Genes: ackA [Rv0409]

6. Malate synthase, EC 2.3.3.9
   Acetyl-CoA + Glyoxylate + H2O -> CoA + H+ + L-Malate  (cytosol)
   Genes: glcB [Rv1837c]

7. Malic enzyme (NAD), EC 1.1.1.38, 1.1.1.39
   L-Malate + NAD+ -> CO2 + NADH + Pyruvate  (cytosol)
   Genes: mez [Rv2332]

8. Pyruvate,phosphate dikinase., EC 2.7.9.1
   ATP + Phosphate + Pyruvate -> AMP + H+ + Phosphoenolpyruvate + Diphosphate  (cytosol)
   Genes: ppdK [Rv1127c]

9. Acetyl-CoA carboxylase, EC 6.4.1.2
   Acetyl-CoA + ATP + Bicarbonate <-> ADP + H+ + Malonyl CoA + Phosphate  (cytosol)
   Genes: (accD5 [Rv3280] and accD3 [Rv0904c]) or (accD5 [Rv3280] and accE5 [Rv3281])

10. Acetyl-CoA C-acetyltransferase, EC 2.3.1.9
   2 Acetyl-CoA <-> Acetoacetyl-CoA + CoA  (cytosol)
   Genes: fadA4 [Rv1323]

11. Acetyl-CoA:acetoacetyl-CoA transferase, EC 2.8.3.9, 2.8.3.8
   Acetoacetate + Acetyl-CoA -> Acetoacetyl-CoA + Acetate  (cytosol)

12. L-Lactate dehydrogenase (ubiquinone), EC 1.1.2.3
   L-Lactate + Ubiquinone-8 -> Pyruvate + Ubiquinol-8  (cytosol)
   Genes: lldD2 [Rv1872c]

13. L LACD
   2 Ferricytochrome c + L-Lactate -> 2 Ferrocytochrome c + Pyruvate  (cytosol)
   Genes: Rv0694

14. LO, EC 1.13.12.4
   L-Lactate + O2 -> Acetate + CO2 + H2O  (cytosol)

15. 4-hydroxy-2-oxopentanoate aldolase, EC 4.1.3.39, 4.1.2.n4
   4-Hydroxy-2-oxopentanoate -> Acetaldehyde + Pyruvate  (cytosol)
   Genes: mhpE [Rv3469c] or hsaF [Rv3534c]

16. Acetaldehyde dehydrogenase (acetylating), EC 1.2.1.10
   Acetaldehyde + CoA + NAD+ -> Acetyl-CoA + H+ + NADH  (cytosol)
   Genes: hsaG [Rv3535c]

17. 3-HYDROXYBUTYRATE-DEHYDROGENASE-RXN, EC 1.1.1.30
   (R)-3-Hydroxybutanoate + NAD+ <-> Acetoacetate + H+ + NADH  (cytosol)